Drug: Florensocatib (USAN/INN)
KEGG drug D13278

Properties
Formula: C23H23FN4O4
Exact mass: 438.1703
Mol weight: 438.45

Efficacy
Lung disease therapeutic agent, Cathepsin C inhibitor

Targets
CTSC (DPP1)

Pathways of the targets
Lysosome biogenesis (hsa04142)
Apoptosis (hsa04210)

Classification
Target-based classification of drugs > Peptidases and inhibitors > Cysteine peptidases > Papain family > CTSC (DPP1)

Comment
Treatment of non-cystic fibrosis bronchiectasis

Cross-references
CAS: 2762114-61-2
PubChem: 527701181
